Cold-induced sweating syndrome
KEGG disease H00935
Category: Congenital malformation

Cold-induced sweating syndrome (CISS) is inherited in an autosomal recessive manner. Mutations in CRLF1 account for about 90% and mutations in CLCF1 account for about 10% of CISS. CISS is characterized by profuse sweating induced by cool surroundings.

[Genes]
* (CISS1) CRLF1 (cytokine receptor like factor 1)
* (CISS2) CLCF1 (cardiotrophin like cytokine factor 1)
* (CISS3) KLHL7 (kelch like family member 7)

[Pathways]
* JAK-STAT signaling pathway (hsa04630)
* Cytokine-cytokine receptor interaction (hsa04060)

[Networks]
* JAK-STAT signaling (nt06518)

[Subgroups]
* Crisponi syndrome

[Classification]
* Human diseases in ICD-11 classification > 08 Diseases of the nervous system > Disorders of nerve root, plexus or peripheral nerves > Hereditary neuropathy > 8C21  Hereditary sensory or autonomic neuropathy
* Human diseases in ICD-11 classification > 20 Developmental anomalies > Multiple developmental anomalies or syndromes > LD26  Syndromes with limb anomalies as a major feature
* Pathway-based classification of diseases > Signal transduction > nt06518  JAK-STAT signaling

[Cross-references]
* ICD-11: 8C21.Y LD26.41
* MeSH: C536214
* OMIM: 272430 610313 617055

[References]
* Hahn AF and Boman H. Cold-Induced Sweating Syndrome including Crisponi Syndrome GeneReviews (1993)
* Dagoneau N et al. Mutations in cytokine receptor-like factor 1 (CRLF1) account for both Crisponi and cold-induced sweating syndromes. Am J Hum Genet 80:966-70 (2007) PMID:17436251 [CISS1]
* Rousseau F et al. Inactivation of cardiotrophin-like cytokine, a second ligand for ciliary neurotrophic factor receptor, leads to cold-induced sweating syndrome in a  patient. Proc Natl Acad Sci U S A 103:10068-73 (2006) PMID:16782820 [CISS2]
* Angius A et al. Bi-allelic Mutations in KLHL7 Cause a Crisponi/CISS1-like Phenotype Associated with Early-Onset Retinitis Pigmentosa. Am J Hum Genet 99:236-45 (2016) PMID:27392078 [CISS3]
